Tricarboxylic acid cycle in Rhizorhabdus wittichii (strain DSM 6014 / CCUG 31198 / JCM 15750 / NBRC 105917 / EY 4224 / RW1) (Sphingomonas wittichii)

Class: Carbohydrate metabolism

Sub-pathway: succinate from succinyl-CoA (ligase route)
Step 1 of 1: Succinate--CoA ligase [ADP-forming] subunit beta, gene sucC (Swit_3197), UniProt A5VB78, EC 6.2.1.5
  succinyl-CoA + ADP + phosphate => succinate + ATP + CoA [RHEA:17661]
  succinyl-CoA + GDP + phosphate => GTP + succinate + CoA [RHEA:22120]
  Cofactors: Mg(2+)
  Evidence for the pathway: by sequence model
